Glcci1 (MGI:MGI:2179717)
GO-CAM causal activity model. Organism: Mus musculus.

Annotated activities:
- Glcci1 has protein binding; input Pgrmc2 [PMID 11591653]
- Glcci1 has protein binding; input Vps28 [PMID 11591653]
- Glcci1 has protein binding; input Ankrd24 [PMID 11591653]
Other statements:
- Glcci1 (located in cytoplasm) [PMID 12557054]